A KEGG ortholog group

Pathways:
Methane metabolism (map00680)
Metabolic pathways (map01100)
Microbial metabolism in diverse environments (map01120)

The ortholog described above: mxaL protein
KEGG ortholog K16259
Symbol: mxaL

References:
Amaratunga K et al. The methanol oxidation genes mxaFJGIR (S) ACKLD in Methylobacterium extorquens. FEMS Microbiol Lett 146:31-8 (1997) PMID:8997703
Luesken FA et al. Effect of oxygen on the anaerobic methanotroph 'Candidatus Methylomirabilis oxyfera': kinetic and transcriptional analysis. Environ Microbiol 14:1024-34 (2012) doi:10.1111/j.1462-2920.2011.02682.x
Kalyuzhnaya MG et al. Characterization of a novel methanol dehydrogenase in representatives of Burkholderiales: implications for environmental detection of methylotrophy and evidence for convergent evolution. J Bacteriol 190:3817-23 (2008) doi:10.1128/JB.00180-08
